MNXR116964: dihydro-4-coumaroyl-CoA:NADP+ 2,3-oxidoreductase

Reaction: (E)-4-coumaroyl-CoA + H(+) + NADPH = NADP(+) + dihydro-4-coumaroyl-CoA
Mass and charge balanced.
Compounds:
- (E)-4-coumaroyl-CoA (MNXM1363816; chebi:85008), C30H38N7O18P3S, charge -4, SMILES CC(C)(COP(=O)([O-])OP(=O)([O-])OC[C@H]1O[C@@H](N2C=NC3=C2N=CN=C3N)[C@H](O)[C@@H]1OP(=O)([O-])[O-])[C@@H](O)C(=O)NCCC(=O)NCCSC(=O)/C=C/C1=CC=C(O)C=C1
- H(+) (MNXM1; mnx:PROTON), H, charge 1, SMILES [H+]
- NADPH (MNXM738702; chebi:57783), C21H26N7O17P3, charge -4, SMILES NC(=O)C1=CN([C@@H]2O[C@H](COP(=O)([O-])OP(=O)([O-])OC[C@H]3O[C@@H](N4C=NC5=C4N=CN=C5N)[C@H](OP(=O)([O-])[O-])[C@@H]3O)[C@@H](O)[C@H]2O)C=CC1
- NADP(+) (MNXM5; chebi:58349), C21H25N7O17P3, charge -3, SMILES NC(=O)C1=CC=C[N+]([C@@H]2O[C@H](COP(=O)([O-])OP(=O)([O-])OC[C@H]3O[C@@H](N4C=NC5=C4N=CN=C5N)[C@H](OP(=O)([O-])[O-])[C@@H]3O)[C@@H](O)[C@H]2O)=C1
- dihydro-4-coumaroyl-CoA (MNXM8982; chebi:140639), C30H40N7O18P3S, charge -4, SMILES CC(C)(COP(=O)([O-])OP(=O)([O-])OC[C@H]1O[C@@H](N2C=NC3=C2N=CN=C3N)[C@H](O)[C@@H]1OP(=O)([O-])[O-])[C@@H](O)C(=O)NCCC(=O)NCCSC(=O)CCC1=CC=C(O)C=C1
EC numbers: 1.3.1.117 (hydroxycinnamoyl-CoA reductase)

The same reaction in each source database:
- KEGG R12112 (dihydro-4-coumaroyl-CoA:NADP+ 2,3-oxidoreductase): Dihydro-4-coumaroyl-CoA + NADP+ <=> p-Coumaroyl-CoA + NADPH + H+
- MetaCyc RXN-11467: dihydro-4-coumaroyl-CoA + NADP+ <= (E)-4-coumaroyl-CoA + NADPH + H+
- Rhea 56672: dihydro-4-coumaroyl-CoA + NADP(+) = (E)-4-coumaroyl-CoA + NADPH + H(+)
- ModelSEED rxn42744: NADP + 4-hydroxydihydrocinnamoyl-CoA = NADPH + H+ + 4-Coumaroyl-CoA
